Reaction: CPDQT-13 (MNXM507099) + O2 (MNXM735438) = 3-demethylubiquinol-9 (MNXM91407)
Not balanced or not checked.
Compounds:
- CPDQT-13 (MNXM507099; seedM:cpd29741)
- O2 (MNXM735438; chebi:15379), O2, charge 0, SMILES O=O
- 3-demethylubiquinol-9 (MNXM91407; chebi:84423), C53H82O4, charge 0, SMILES COC1=C(O)C(C/C=C(\C)CC/C=C(\C)CC/C=C(\C)CC/C=C(\C)CC/C=C(\C)CC/C=C(\C)CC/C=C(\C)CC/C=C(\C)CCC=C(C)C)=C(C)C(O)=C1O

The same reaction in each source database:
- ModelSEED: O2 + CPDQT-13 = 3-demethylubiquinol-9

Names: RXNQT-4152; reac_1270

Source identifiers: ModelSEED rxn31060
MetaNetX MNXR179617
